Organism: Homo sapiens
Source: CORUM
Purification: affinity chromatography technology; cosedimentation through density gradient; molecular sieving
Reference: PMID 11013263

Subunits (7):
- NCOR2 (nuclear receptor corepressor 2): Nuclear receptor corepressor 2
- NCOR1 (nuclear receptor corepressor 1): Nuclear receptor corepressor 1
- HDAC3 (histone deacetylase 3): Histone deacetylase 3
- SAP30 (Sin3A associated protein 30): Histone deacetylase complex subunit SAP30
- HDAC2 (histone deacetylase 2): Histone deacetylase 2
- SIN3A (SIN3 transcription regulator family member A): Paired amphipathic helix protein Sin3a
- HDAC1 (histone deacetylase 1): Histone deacetylase 1

Complex: NCOR2 complex
Transcriptional silencing by many transcription factors is mediated by the nuclear receptor corepressor (N-CoR). The mechanism by which N-CoR represses basal transcription involves the direct or indirect recruitment of histone deacetylases (HDACs). Two multiprotein N-CoR complexes have been isolated, designated N-CoR-1 and N-CoR-2, which possess histone deacetylase activity that is mediated by distinct HDACs. Results suggest that N-CoR is found in distinct multiprotein complexes, which are involved in multiple pathways of transcriptional repression. Only weak amounts of HDAC3 could be detected in the N-CoR-2 complex.
Functions: nucleus; DNA topological change; protein deacetylation; RNA biosynthetic process; negative regulation of DNA-templated transcription; chromosome organization
